# synaptojanin
KEGG ortholog K20279
Symbol: SYNJ
EC: 3.1.3.36

Reactions catalysed
- 1-Phosphatidyl-D-myo-inositol 4,5-bisphosphate + H2O <=> 1-Phosphatidyl-1D-myo-inositol 4-phosphate + Orthophosphate (R04404)
- Phosphatidylinositol-3,4,5-trisphosphate + H2O <=> 1-Phosphatidyl-1D-myo-inositol 3,4-bisphosphate + Orthophosphate (R09827)

Pathways
- Inositol phosphate metabolism (map00562)
- Metabolic pathways (map01100)
- Phosphatidylinositol signaling system (map04070)

Diseases
- Parkinson disease (H00057)
- Early infantile epileptic encephalopathy (H00606)
- Parkinsonian syndrome (H01600)

Functional classification
- KEGG Orthology (KO) > Brite Hierarchies > Protein families: genetic information processing > Membrane trafficking
- Enzymes > 3. Hydrolases > 3.1  Acting on ester bonds > 3.1.3  Phosphoric-monoester hydrolases > 3.1.3.36  phosphoinositide 5-phosphatase
- Membrane trafficking > Endocytosis > Clathrin-mediated endocytosis > Inositol 5-phosphatases

Genes in model organisms
- Homo sapiens (human): SYNJ1, SYNJ2
- Mus musculus (house mouse): Synj1, Synj2
- Drosophila melanogaster (fruit fly): Synj
- Caenorhabditis elegans (nematode): unc-26
- Saccharomyces cerevisiae (budding yeast): INP51, INP52, INP53
- Rattus norvegicus (rat): Synj2, Synj1
- Danio rerio (zebrafish): synj1
- Schizosaccharomyces pombe (fission yeast): syj1, syj2

Cross-references
- GO: 0004439

References
- Haffner C et al. Synaptojanin 1: localization on coated endocytic intermediates in nerve terminals and interaction of its 170 kDa isoform with Eps15. FEBS Lett 419:175-80 (1997) PMID:9428629
- Malecz N et al. Synaptojanin 2, a novel Rac1 effector that regulates clathrin-mediated endocytosis. Curr Biol 10:1383-6 (2000) doi:10.1016/S0960-9822(00)00778-8
